Organism: Porphyromonas gingivalis (strain ATCC 33277 / DSM 20709 / CIP 103683 / JCM 12257 / NCTC 11834 / 2561)

Sub-pathway: (S)-tetrahydrodipicolinate from L-aspartate
Step 3 of 4: 4-hydroxy-tetrahydrodipicolinate synthase, gene dapA (PGN_1996), UniProt B2RMB9, EC 4.3.3.7
  L-aspartate 4-semialdehyde + pyruvate = (2S,4S)-4-hydroxy-2,3,4,5-tetrahydrodipicolinate + H2O + H(+) [RHEA:34171]
  Location: Cytoplasm
  Evidence for the pathway: by sequence model

Pathway: L-lysine biosynthesis via DAP pathway (amino-acid biosynthesis) in Porphyromonas gingivalis (strain ATCC 33277 / DSM 20709 / CIP 103683 / JCM 12257 / NCTC 11834 / 2561).
